D-Cathine
KEGG compound C08300
Also called: Cathine; (+)-Norpseudoephedrine

Properties
- Formula: C9H13NO
- Exact mass: 151.0997
- Mol weight: 151.21

Reactions
- Cathinone <=> D-Cathine (R08464)
- D-Cathine + S-Adenosyl-L-methionine <=> (+)-(1S,2S)-Pseudoephedrine + S-Adenosyl-L-homocysteine (R08465, EC 2.1.1.-)

Pathways
- Biosynthesis of various alkaloids (map00996)
- Biosynthesis of alkaloids derived from shikimate pathway (map01063)
- Metabolic pathways (map01100)

Classification
- Phytochemical compounds > Alkaloids > Alkaloids derived by amination reactions > Phenylalanine derived alkaloids

Comment
- Same as: D07627

Cross-references
- CAS: 492-39-7
- PubChem: 10498
- KNApSAcK: C00001405
- NIKKAJI: J9.386F
